EC 1.1.1.282: quinate/shikimate dehydrogenase [NAD(P)+] (BRENDA) (part 3 of 3)
Reaction: L-quinate + NAD(P)+ = 3-dehydroquinate + NAD(P)H + H+

Protein in Brassica rapa: studied in [Gritsunov 2018]
Natural substrates and products in Brassica rapa: quinate + NADP+ <=> 3-dehydroquinate + NADPH + H+ [Gritsunov 2018]; shikimate + NADP+ <=> 3-dehydroshikimate + NADPH + H+ [Gritsunov 2018]
Cofactors in Brassica rapa: NADP+ [Gritsunov 2018]; NADPH [Gritsunov 2018]
KM in Brassica rapa: 0.129 mM for quinate (with NAD+, pH and temperature not specified in the publication) [Gritsunov 2018]; 0.219 mM for NADP+ (with quinate, pH and temperature not specified in the publication) [Gritsunov 2018]; 0.487 mM for NADP+ (with shikimate, pH and temperature not specified in the publication) [Gritsunov 2018]
kcat in Brassica rapa: 0.0018 s-1 for NADP+ (with quinate, pH and temperature not specified in the publication) [Gritsunov 2018]; 0.335 s-1 for NADP+ (with shikimate, pH and temperature not specified in the publication) [Gritsunov 2018]; 0.493 s-1 for quinate (with NAD+, pH and temperature not specified in the publication) [Gritsunov 2018]
kcat/KM in Brassica rapa: 0.008 mM-1 s-1 for NADP+ (with quinate, pH and temperature not specified in the publication) [Gritsunov 2018]; 0.688 mM-1 s-1 for NADP+ (with shikimate, pH and temperature not specified in the publication) [Gritsunov 2018]; 3.82 mM-1 s-1 for quinate (with NAD+, pH and temperature not specified in the publication) [Gritsunov 2018]
Function in Brassica rapa: evolution (plant QDHs arose directly from bifunctional dehydroquinate dehydratase-shikimate dehydrogenases (DHQD-SDHs) through different convergent evolutionary events, detailed phylogenetic analysis, overview. Eudicot and conifer QDHs arose early in vascular plant evolution whereas Brassicaceae QDHs emerged late, process of recurrent evolution of QDH. This family of proteins independently evolved NAD+ and NADP+ specificity in eudicots. The acquisition of QDH activity by these proteins is accompanied by the inactivation or functional evolution of the DHQD domain, as verified by enzyme activity assays and as reflected in the loss of key DHQD active site residues) [Gritsunov 2018]; only four amino acid residues likely to contribute to specificity for one substrate instead of the other, namely S336, S338, T381 and Y550, all of which would be in the direct vicinity of the quinate C1-hydroxyl. Amino acid S336 has previously been shown by mutational analysis to be critical for shikimate binding. The size of the amino acid side chain at position 381 is a key determinant of substrate specificity [Gritsunov 2018]
Source tissue in Brassica rapa: gene expression analysis [Gritsunov 2018]
Cloning in Brassica rapa: gene expression analysis, phylogenetic analysis [Gritsunov 2018]
Names used in Brassica rapa: QDH [Gritsunov 2018]; quinate dehydrogenase [Gritsunov 2018]

Protein in Pinus sylvestris: 20 days old saplings [Osipov 1986]
Natural substrates and products in Pinus sylvestris: role in quinic acid metabolism [Osipov 1986]
Substrates and products in Pinus sylvestris: L-quinate + NAD(P)+ -> 3-dehydroquinate + NAD(P)H + H+ [Osipov 1986]
Cofactors in Pinus sylvestris: NAD+ [Osipov 1986]; NADP+ [Osipov 1986]
KM in Pinus sylvestris: kinetic data [Osipov 1986]
Specific activity in Pinus sylvestris: 0.00383 µmol/min/mg (needles of 20 days old saplings, quinate and NADP+ as substrates) [Osipov 1986]; 0.00391 µmol/min/mg (hypocotyls of 20 days old saplings, quinate and NADP+ as substrates) [Osipov 1986]
Source tissue in Pinus sylvestris: hypocotyl (of 20 days old saplings) [Osipov 1986]; needle (of 20 days old saplings) [Osipov 1986]

Protein in Neurospora crassa: studied in [Barea 1978]
Natural substrates and products in Neurospora crassa: catalyzes the first reaction in the inducible quinic acid catabolic pathway [Barea 1978]
Substrates and products in Neurospora crassa: L-quinate + NAD(P)+ -> 3-dehydroquinate + NAD(P)H + H+ (bifunctional enzyme with a single binding site for both substrates quinate and shikimate, the velocity is approximately 3fold lower with quinate than with shikimate) [Barea 1978]; shikimate + NAD(P)+ -> 3-dehydroshikimate + NAD(P)H + H+ (bifunctional enzyme with a single binding site for both substrates quinate and shikimate, the velocity is approximately 3fold higher with shikimate than with quinate) [Barea 1978]
KM in Neurospora crassa: 0.37 mM for L-quinate [Barea 1978]; 1.18 mM for shikimate [Barea 1978]
Subunits in Neurospora crassa: monomer (1 * 41000) [Barea 1978]
Molecular weight in Neurospora crassa: 41000 Da (1 * 41000) [Barea 1978]
Thermal stability in Neurospora crassa: the thermal stability of enzyme is greatly enhanced by low concentrations of quinate, shikimate, NADH or high ionic strength [Barea 1978]

Protein in Larix sibirica: 12 years old [Osipov 1986]
Natural substrates and products in Larix sibirica: role in quinic acid metabolism [Osipov 1986]
Substrates and products in Larix sibirica: L-quinate + NAD(P)+ -> 3-dehydroquinate + NAD(P)H + H+ [Osipov 1986]
Cofactors in Larix sibirica: NAD+ [Osipov 1986]; NADP+ [Osipov 1986]
KM in Larix sibirica: kinetic data [Osipov 1986]
Specific activity in Larix sibirica: 0.0664 µmol/min/mg (needles, in June, the period of maximal quinate dehydrogenase content, quinate and NADP+ as substrates) [Osipov 1986]
Source tissue in Larix sibirica: needle (of 12 years old larch auxiblasts) [Osipov 1986]

Protein in Rhodococcus rhodochrous N75: studied in [Bruce 1990]
Natural substrates and products in Rhodococcus rhodochrous N75: initial enzyme of the hydroaromatic pathway [Bruce 1990]
Substrates and products in Rhodococcus rhodochrous N75: dihydroshikimate + NAD+ <=> (1S,3R,4S)-3,4-dihydroxy-5-oxocyclohexanecarboxylic acid + NADH + H+ (highly stereospecific with regard to hydroaromatic substrates, oxidizes only the axial hydroxyl group at C-3 of the (-)-enantiomer, 38% of the activity with (-)-quinate; product: (-)-enantiomer, reverse reaction: 3.3fold higher activity than with (-)-3-dehydroquinate) [Bruce 1990]; L-quinate + 3-acetylpyridine adenine dinucleotide -> 3-dehydroquinate + ? (67% of the activity with NAD+) [Bruce 1990]; L-quinate + beta-NAD+ <=> 3-dehydroquinate + beta-NADH + H+ (highly stereospecific with regard to hydroaromatic substrates, oxidizes only the axial hydroxyl group at C-3 of the (-)-enantiomer, a single enzyme with both quinate and shikimate dehydrogenase activity; product: (-)-enantiomer, reverse reaction: lower activity than with t-4,c-5-dihydroxy-3-oxocyclohexane-c-1-carboxylate or 4-hydroxy-3-oxocyclohexane-c-1-carboxylate) [Bruce 1990]; substrate specificity, enzyme is highly stereospecific with regard to hydroaromatic substrates, oxidizing only the axial hydroxyl group at C-3 of (-)-enantiomer of quinate, shikimate, dihydroshikimate and t-3,t-4-dihydroxycyclohexane-c-1-carboxylate, enzyme shows activity with several NAD+ analogues, reverse reaction: not 4-hydroxy-3-oxocyclohex-4-ene-c-1-carboxylate, not: alpha-NAD+, beta-NMN or nicotinic acid dinucleotide [Bruce 1990]

Protein in Corynebacterium glutamicum ATCC 13032: aroE (Q9X5C9) [Höppner 2013, Peek 2015]
Natural substrates and products in Corynebacterium glutamicum ATCC 13032: the enzyme CglQSDH shows a substrate preference for quinate compared with shikimate both at the pH optimum and in a physiological pH range, which is a remarkable contrast to closely related SDH/QDH enzymes [Höppner 2013]; shikimate + NAD+ -> 3-dehydroshikimate + NADH + H+ [Höppner 2013]; L-quinate + NAD+ <=> 3-dehydroquinate + NADH + H+ [Peek 2015]; shikimate + NAD+ <=> 3-dehydroshikimate + NADH + H+ [Peek 2015]
Substrates and products in Corynebacterium glutamicum ATCC 13032: the enzyme is capable of recognizing both quinate and shikimate, it is usually considered to have dual substrate specificity [Peek 2015]

Protein in Enterococcus faecium / Lactiplantibacillus plantarum / Listeria monocytogenes / Salmonella enterica subsp. enterica serovar Typhimurium / Shigella flexneri / Streptococcus pyogenes: studied in [Singh 2005]
Substrates and products in Enterococcus faecium / Lactiplantibacillus plantarum / Listeria monocytogenes / Salmonella enterica subsp. enterica serovar Typhimurium / Shigella flexneri / Streptococcus pyogenes: shikimate + NAD+ <=> 3-dehydroshikimate + NADH + H+ [Singh 2005]
Cofactors in Enterococcus faecium / Lactiplantibacillus plantarum / Listeria monocytogenes / Salmonella enterica subsp. enterica serovar Typhimurium / Shigella flexneri / Streptococcus pyogenes: NAD+ [Singh 2005]
Names used in Enterococcus faecium / Lactiplantibacillus plantarum / Listeria monocytogenes / Salmonella enterica subsp. enterica serovar Typhimurium / Shigella flexneri / Streptococcus pyogenes: quinate/shikimate dehydrogenase [Singh 2005]; YdiB [Singh 2005]

Protein in Haemophilus influenzae: sdhL (P44774) [Singh 2005]
Substrates and products in Haemophilus influenzae: shikimate + NAD+ <=> 3-dehydroshikimate + NADH + H+ [Singh 2005]
Cofactors in Haemophilus influenzae: NAD+ [Singh 2005]
Names used in Haemophilus influenzae: quinate/shikimate dehydrogenase [Singh 2005]; YdiB [Singh 2005]

Protein in Escherichia coli PB12: studied in [Garcia 2017]
Natural substrates and products in Escherichia coli PB12: L-quinate + NAD+ <=> 3-dehydroquinate + NADH + H+ [Garcia 2017]; shikimate + NAD+ <=> 3-dehydroshikimate + NADH + H+ [Garcia 2017]
Substrates and products in Escherichia coli PB12: L-quinate + NAD(P)+ -> 3-dehydroquinate + NAD(P)H + H+ [Garcia 2017]; shikimate + NAD(P)+ -> 3-dehydroshikimate + NAD(P)H + H+ [Garcia 2017]

Protein in Enterococcus faecalis: studied in [Singh 2005]
Substrates and products in Enterococcus faecalis: shikimate + NAD+ <=> 3-dehydroshikimate + NADH + H+ [Singh 2005]
Names used in Enterococcus faecalis: quinate/shikimate dehydrogenase [Singh 2005]; YdiB [Singh 2005]

Protein in Pseudomonas putida KT 2240: PP_2608 (Q88JP1) [Peek 2013]
Natural substrates and products in Pseudomonas putida KT 2240: L-quinate + NAD+ -> 3-dehydroquinate + NADH + H+ [Peek 2013]; shikimate + NAD+ -> 3-dehydroshikimate + NADH + H+ [Peek 2013]
Substrates and products in Pseudomonas putida KT 2240: shikimate + NADP+ -> 3-dehydroshikimate + NADPH + H+ (very low activity with NADP+) [Peek 2013]

Protein in Escherichia coli JM101: studied in [Garcia 2016]
Natural substrates and products in Escherichia coli JM101: L-quinate + NAD+ -> 3-dehydroquinate + NADH + H+ [Garcia 2016]; the synthesis of quinate results from the reduction of 3-dehydroquinate by YdiB before its conversion to 3-dehydroshikimate. In Escherichia coli strain W3110.shik, YdiB, rather than AroE, catalyzes the oxidation of shikimate to 3-dehydroshikimate and the reduction of 3-dehydroquinate to quinate [Garcia 2016]; shikimate + NAD+ -> 3-dehydroshikimate + NADH + H+ [Garcia 2016]

Protein in Arabidopsis thaliana: studied in [Singh 2006]
Cofactors in Arabidopsis thaliana: NAD+ [Singh 2006]
Names used in Arabidopsis thaliana: dehydroquinate dehydratase-shikimate dehydrogenase [Singh 2006]

Natural substrates and products in Corynebacterium glutamicum JCM 18229: shikimate + NAD+ -> 3-dehydroshikimate + NADH + H+ [Kubota 2013]
Substrates and products in Corynebacterium glutamicum JCM 18229: QsuD reduces 3-dehydroquinate using NADH and oxidizes quinate using NAD+ as cofactor [Kubota 2013]

Protein in Populus trichocarpa Nisqually-1: trees grown in a field at the University of Victoria [Guo 2014]

References:
[Barea 1978] Barea, J.L.; Giles, N.H. Purification and characterization of quinate (shikimate) dehydrogenase, an enzyme in the inducible quinic acid catabolic pathway of Neurospora crassa (1978), Biochim. Biophys. Acta, 524, 1-14.
[Bruce 1990] Bruce, N.C.; Cain, R.B. Hydroaromatic metabolism in Rhodococcus rhodochrous: purification and characterization of its NAD-dependent quinate dehydrogenase (1990), Arch. Microbiol., 154, 179-186.
[Osipov 1986] Osipov, V.I.; Shein, I.V. The role of quinate dehydrogenase in quinic acid metabolism in coniferous plants (1986), Biokhimiya, 51, 230-236.
[Singh 2006] Singh, S.A.; Christendat, D. Structure of Arabidopsis dehydroquinate dehydratase-shikimate dehydrogenase and implications for metabolic channeling in the shikimate pathway (2006), Biochemistry, 45, 10406.
[Singh 2005] Singh, S.; Korolev, S.; Koroleva, O.; Zarembinski, T.; Collart, F.; Joachimiak, A.; Christendat, D. Crystal structure of a novel shikimate dehydrogenase from Haemophilus influenzae (2005), J. Biol. Chem., 280, 17101-17108.
[Kubota 2013] Kubota, T.; Tanaka, Y.; Hiraga, K.; Inui, M.; Yukawa, H. Characterization of shikimate dehydrogenase homologues of Corynebacterium glutamicum (2013), Appl. Microbiol. Biotechnol., 97, 8139-8149.
[Höppner 2013] Höppner, A.; Schomburg, D.; Niefind, K. Enzyme-substrate complexes of the quinate/shikimate dehydrogenase from Corynebacterium glutamicum enable new insights in substrate and cofactor binding, specificity, and discrimination (2013), Biol. Chem., 394, 1505-1516.
[Peek 2015] Peek, J.; Christendat, D. The shikimate dehydrogenase family: functional diversity within a conserved structural and mechanistic framework (2015), Arch. Biochem. Biophys., 566, 85-99.
[Peek 2013] Peek, J.; Garcia, C.; Lee, J.; Christendat, D. Insights into the function of RifI2: structural and biochemical investigation of a new shikimate dehydrogenase family protein (2013), Biochim. Biophys. Acta, 1834, 516-523.
[Guo 2014] Guo, J.; Carrington, Y.; Alber, A.; Ehlting, J. Molecular characterization of quinate and shikimate metabolism in Populus trichocarpa (2014), J. Biol. Chem., 289, 23846-23858.
[Garcia 2016] Garcia, S.; Flores, N.; De Anda, R.; Hernandez, G.; Gosset, G.; Bolivar, F.; Escalante, A. The role of the ydiB gene, which encodes quinate/shikimate dehydrogenase, in the production of quinic, dehydroshikimic and shikimic acids in a PTS- strain of Escherichia coli (2016), J. Mol. Microbiol. Biotechnol., 27, 11-21.
[Garcia 2017] Garcia, S.; Flores, N.; De Anda, R.; Hernandez, G.; Gosset, G.; Bolivar, F.; Escalante, A. The role of the ydiB gene, which encodes quinate/shikimate dehydrogenase, in the production of quinic, dehydroshikimic and shikimic acids in a PTS-strain of Escherichia coli (2017), J. Mol. Microbiol. Biotechnol., 27, 11-21 .
[Gritsunov 2018] Gritsunov, A.; Peek, J.; Diaz Caballero, J.; Guttman, D.; Christendat, D. Structural and biochemical approaches uncover multiple evolutionary trajectories of plant quinate dehydrogenases (2018), Plant J., 95, 812-822 .